Pathway figure: HuR represents a potential therapeutic target for CRC
Paper: Post-transcriptional regulation by HuR in colorectal cancer: impacts on tumor progression and therapeutic strategies. Yilin Shi, et al. Front Immunol. 2025;16(NA). PMC12586015, F5
Text mining of the figure suggests these Homo sapiens genes: NHS, RRM2, RRM1, MYC, MSI1, XIAP, MT-CO2, MMP9, CCND1, CCNB1

Caption: HuR represents a potential therapeutic target for CRC. (A) Hypoxia, inflammation, radiation, and other stress conditions can promote the expression of the ELAVL1 gene, further facilitating the translocation of HuR to the cytoplasm. In the cytoplasm, HuR stabilizes target mRNAs, thereby increasing their translation. (B) HuR-mRNA promotes tumor cell growth and proliferation, invasion and metastasis, immune evasion, angiogenesis, and other processes through various signaling pathways and molecular mediators. (C) SimRNA, IncRNA, miRNA, and others can suppress the expression of HuR by interfering with the stability of HuR RNA or by binding to its specific structural regions. (D) MS-444, PP, CT, and others can block the cytoplasmic translocation process of HuR by interfering with its nuclear export signal (NES). (E) CMLD-2, DHTS, KH-3, and others can bind to the RRM1 and RRM2 regions of the HuR protein, disrupting its interaction with target mRNAs, leading to a decrease in their expression levels. (F) Combining HuR inhibitors with conventional chemotherapy drugs or radiotherapy (such as CMLD-2 + 5-FU) can enhance treatment efficacy and overcome resistance
